A biochemical reaction

Equation:
Taxifolin + Oxygen + NADH + H+ <=> 2,3-Dihydrogossypetin + NAD+ + H2O

Compounds:
  H2O (C00001, H2O)
  NAD+ (C00003, C21H28N7O14P2)
  NADH (C00004, C21H29N7O14P2)
  Oxygen (C00007, O2)
  H+ (C00080, H)
  Taxifolin (C01617, C15H12O7)
  2,3-Dihydrogossypetin (C03052, C15H12O8)

Substrate-product pairs:
  NAD+ / NADH (RC00001)
  Taxifolin / 2,3-Dihydrogossypetin (RC00236)

This reaction is taxifolin,NADH:oxygen oxidoreductase (8-hydroxylating).
KEGG reaction R03637

Enzymes:
  taxifolin 8-monooxygenase (EC 1.14.13.19)

Comment:
  Ref:1. Biochem J 1972; 130: 373-381
  NADPH (see R03638)

Cross-references:
  RHEA: 20392
